Reactions and enzymes of one metabolic pathway
- UDP-glucuronate 4-epimerase (EC 5.1.3.6) [Arabidopsis thaliana GAE1, GAE2, GAE3, GAE4, GAE5, GAE6]: UDP-glucuronate = UDP-D-galacturonate
   note: natural substrates
   ids: KEGG R01385; MetaCyc UDP-GLUCURONATE-4-EPIMERASE-RXN; SABIO-RK 1585; BRENDA BR200
-  (EC 3.1.1); gluconolactonase (EC 3.1.1.17) [Homo sapiens RGN; Mus musculus Rgn]; xylono-1,4-lactonase (EC 3.1.1.68): L-galactono-1,4-lactone + H2O = L-galactonate
   note: natural substrates
   ids: KEGG R07680; MetaCyc RXN-11152; SABIO-RK 12111; BRENDA BS447662
- no enzyme assigned: L-galactono-1,4-lactone + oxidized electron carrier = L-ascorbate + reduced two electron carrier + H+
   note: natural substrates, generic
   ids: MetaCyc RXN-11153
- no enzyme assigned;  (EC 3.1.3): 1-Phospho-alpha-D-galacturonate + H2O <=> D-Galacturonate + Orthophosphate
   note: natural substrates
   ids: MetaCyc RXN-11150
- no enzyme assigned: UDP-alpha-D-galacturonate = alpha-D-galacturonate 1-phosphate
   note: The complete reaction equation is not shown.  This conversion could be catalyzed by a pyrophosphatase, phosphorylase, or uridylyltransferase which would involve different co-substrates, or cofactors (reviewed in |CITS: [18460785]|).; natural substrates
   ids: MetaCyc RXN-11147
- no enzyme assigned: D-galactopyranuronate = aldehydo-D-galacturonate
   note: natural substrates
   ids: MetaCyc RXN-14753
- D-galacturonate reductase (EC 1.1.1.365): L-galactonate + NADP+ = aldehydo-D-galacturonate + NADPH + H+
   note: natural substrates
   ids: MetaCyc RXN-11151; BRENDA BR50820
Gene names in square brackets are Swiss-Prot proteins with that EC number.

Pathway: L-ascorbate biosynthesis V (euglena, D-galacturonate pathway) (MetaCyc pathway; reactions matched in BKMS-react)